Organism: Homo sapiens

Regulation collected from pathway and interaction resources:
RFX5 (DNA-binding protein RFX5) induces transcription of [this gene product] [ARACNe-GTEx, ENCODE-distal, ENCODE-proximal, KEGG, TRRUST, DoRothEA confidence A; PMID 11258423]
RFXANK (DNA-binding protein RFXANK) induces transcription of [this gene product] [TRRUST; PMID 11258423]
RFXAP (Regulatory factor X-associated protein) induces transcription of [this gene product] [TRRUST; PMID 11258423]
Binding partners, no direction known: CD74 [HPRD, Macrophage, SPIKE; PMID 16242130, 2391366]; HLA-DPB1 [HINT, HPRD, Macrophage, SPIKE; PMID 20356827, 24995984, 25020231, 33961781, 36442096, 37100059, 8649448, 16189514]

Intercellular roles and location: cell surface, cell surface ligand, extracellular, intracellular, ligand, plasma membrane, plasma membrane transmembrane, receptor, transmembrane, transmembrane predicted

Target: HLA-DPA1
Identifier: P20036
Protein name: HLA class II histocompatibility antigen, DP alpha 1 chain